SynGO synapse annotation of Hap1
Organism: Rattus norvegicus
Type: Gene Ontology causal activity model
Rationale: Authors used pre-embedding immunogold EM to study the cellular and subcellular localization of HAP1 in rat brain. They used a polyclonal antibody generated against the amino acids 287-452 from rat HAP1. Electron micrographs show immunogold particles distributed among, and often on the cytoplasmic surface of synaptic vesicles in axon terminals as well as in postsynaptic dendritic spines.. Experimental description: From M&M: Rabbit polyclonal antibodies specific for HAP1 were raised against a recombinant protein derived from a segment of the rat HAP1 (amino acids 287-452) fused to glutathione-S-transferase (GST) and affinity purified, as described previously (Li et al., 1995). Adult male Sprague Dawley rats (n=6) were used for light microscopic immunocytochemistry. Five additional rats were used for both immunoperoxidase and pre- embedding immunogold electron microscopy experiments.
Gene products: Hap1

Annotated activities:
1. activity of Hap1 [electron microscopy, immunodetection assay: PMID 9742138]
   occurs in: presynaptic cytosol (part of brain) [PMID 9742138]